Hedgehog signaling pathway
Organism: Drosophila melanogaster. WikiPathways WP492.
Classified as: Hedgehog signaling pathway

The Hedgehog proteins are a family of secreted ligands that include sonic hedgehog, Indian hedgehog and desert hedgehog in humans. Binding of Hedgehog ligands to their receptors, Patched 1 and 2, prevents inhibition of a 7 transmembrane receptor called Smoothened. This leads to activation of GLI family of transcription factors (GLI1-3). Signaling through the Hedgehog pathway is essential for development of many tissues and organs. This pathway is highly conserved among metazoans. Aberrant activation of this pathway has been associated with a number of human malignancies including carcinoma of lung, esophagus, pancreas and prostate.

Source: NetPath http://www.netpath.org/pathways?path_id=NetPath_10

NetPath:10 ; cellmap:10 - Hedgehog Signaling Pathway
This cancer signaling pathway is available at Cancer Cell Map (http://cancer.cellmap.org) and NetPath (http://www.netpath.org) and is part of a collaborative project between the Computational Biology Center at Memorial Sloan-Kettering Cancer Center (http://cbio.mskcc.org), PandeyLab at Johns Hopkins University (http://pandeylab.igm.jhmi.edu) and Institute of Bioinformatics (http://www.ibioinformatics.org).  If you use this pathway, you must cite the Cancer Cell Map and NetPath websites until the pathway is published.

http://cancer.cellmap.org; http://www.netpath.org

Interactions (the order is not curated; it follows the arrows of the diagram):
1. smo leads to STK36
2. ptc leads to smo
3. ptc leads to ptc (dashed line)
4. cdc2 (Cdk1) leads to CycB
5. CycB leads to cdc2 (Cdk1) (dashed line)
6. Bin1 leads to GLI1
7. GLI1 leads to GLI1 (dashed line)
8. GLI2 leads to GLI2 (dashed line)
9. ci leads to ci (dashed line)
10. snoN leads to ci
11. PTCH2 -- D
12. PTCH2 leads to smo
13. ptc -- D
14. CY->PM leads to Rab23
15. Rab23 leads to Rab23 (dashed line)
16. Su(fu) leads to Su(fu)
17. Su(fu) leads to Su(fu) (dashed line)

Also drawn, without a connecting line: smo; Sin3A; CycB

Genes and proteins (12): ptc, hh, Cdk1, smo, ci, snoN, Su(fu), Bin1, Sin3A, mnb, CycB, Rab23

Diagram labels: HOMOLOGY MAPP; Accession Number: NetPath_10; cellmap:10; Receptor; Ligand; PM->EN; Molecule in the pathway; Proteins in a complex interaction; Enzyme complex; Molecular Association; (Protein-protein interaction); Reaction through unknown mechanisms/molecules; CY->NU; Autophosphorylation; Acetylation; Deacetylation; Glycosylation; Methylation; Demethylation; Palmitoylation; Phosphorylation; Dephosphorylation; Proteolytic cleavage; Sumoylation; Desumoylation; Ubiquitination; Deubiquitination; Activation; Inhibition; Recruitment; Control; Translocation; Cytoplasm; Extracellular; Endosome; Endoplasmic reticulum; Golgi apparatus; Mitochondrion; Nucleus; Plasma membrane
References:
- Mohler J (1988) Requirements for hedgehod, a segmental polarity gene, in patterning larval and adult cuticle of Drosophila. Genetics. PMID 3147217
- Lum L et al. (2004) The Hedgehog response network: sensors, switches, and routers. Science. PMID 15205520